MNXR194548: reaction in the MetaNetX namespace

Reaction: 2-oxohexanoate + L-kynurenine = L-2-aminohexanoate + 4-(2-aminophenyl)-2,4-dioxobutanoate
Mass and charge balanced.

The same reaction in each source database:
- Rhea 66064: 2-oxohexanoate + L-kynurenine = L-2-aminohexanoate + 4-(2-aminophenyl)-2,4-dioxobutanoate
